One subsystem of RECON1, a genome-scale metabolic model of Homo sapiens: 3 reactions and 3 genes.

reaction | equation | compartment | EC | gene rule | PMID
D-Alanine transport to perixosome | D-Alanine [cytosol] -> D-Alanine [peroxisome/glyoxysome] | several | - | - | -
D-Alanine Oxidase (x) | D-Alanine + H2O + O2 -> Hydrogen peroxide + Ammonium + Pyruvate | peroxisome/glyoxysome | 1.4.3.19, 1.4.3.3 | DAO | -
Pyruvate peroxisomal transport via proton symport | H+ [cytosol] + Pyruvate [cytosol] <-> H+ [peroxisome/glyoxysome] + Pyruvate [peroxisome/glyoxysome] | several | - | SLC16A7 or SLC16A1 | -

Genes: DAO, SLC16A7, SLC16A1

Subsystem: D-alanine metabolism